Reaction: NADH + 3,6-anhydro-L-galactonate + 2 H(+) = 3,6-anhydro-alpha-L-galactopyranose + NAD(+) + H2O
Mass and charge balanced.

The same reaction in each source database:
- KEGG: 3,6-Anhydro-alpha-L-galactopyranose + NAD+ + H2O <=> 3,6-Anhydro-L-galactonate + NADH + H+
- Rhea: 3,6-anhydro-alpha-L-galactopyranose + NAD(+) + H2O = 3,6-anhydro-L-galactonate + NADH + 2 H(+)

Names: 3,6-anhydro-alpha-L-galactopyranose:NAD+ 1-oxidoredutase; 3,6-anhydro-alpha-L-galactose dehydrogenase
EC numbers: 1.2.1.92 (3,6-anhydro-alpha-L-galactose dehydrogenase)
Source identifiers: KEGG R10861, Rhea 43568
MetaNetX MNXR114175
